Relations of Homo sapiens MVD in PhosphoSitePlus, through Pathway Commons

MVD has its phosphorylation controlled by AKT1 [PMID 17287340, 18669648, 20166139, 20736484, 21712546, 21983960 and 13 more].